Acad9 (MGI:MGI:1914272)
GO-CAM causal activity model. Organism: Mus musculus.

Other statements:
- Acad9 (located in mitochondrion (part of brain)) [high throughput direct assay: PMID 14651853]
- Acad9 (located in mitochondrion (part of heart)) [high throughput direct assay: PMID 14651853]
- Acad9 (located in mitochondrion (part of liver)) [high throughput direct assay: PMID 14651853]
- Acad9 (located in mitochondrion (part of metanephros)) [high throughput direct assay: PMID 14651853]
- Acad9 (located in mitochondrion) [high throughput direct assay: PMID 18614015]